Protein: BTG2 (BTG anti-proliferation factor 2)
Species: Homo sapiens
Database: PhosphoSitePlus regulatory sites
Protein type: Transcription factor
UniProt: P78543

Modified sites with a known effect (1):
- K5 ubiquitylation: ___MSHGkGTDMLPE | function: protein degradation | process: cell cycle regulation; cell growth, induced | PMID 31992359
